NUP42 (SGD:S000002600)
Organism: Saccharomyces cerevisiae S288C
Type: Gene Ontology causal activity model

Annotated activities:
- NUP42 acts in transcription-dependent tethering of RNA polymerase II gene DNA at nuclear periphery [mutant phenotype: PMID 20932479]
- NUP42 acts in post-transcriptional tethering of RNA polymerase II gene DNA at nuclear periphery [mutant phenotype: PMID 20932479]
- NUP42 acts in mRNA export from nucleus in response to heat stress [mutant phenotype: PMID 18258809]
- NUP42 acts in poly(A)+ mRNA export from nucleus [genetic interaction: PMID 10952996]
- NUP42 acts in NLS-bearing protein import into nucleus [genetic interaction: PMID 15039779]
- NUP42 has structural constituent of nuclear pore [physical interaction: PMID 17418788]
Other statements:
- NUP42 (part of nuclear pore central transport channel) [direct assay: PMID 18046406]
- NUP42 (part of nuclear pore cytoplasmic filaments) [direct assay: PMID 10610322]
- NUP42 (part of nuclear pore) [direct assay: PMID 10684247]